MNXR149111: Phosphatidylglycerol:membrane-derived-oligosaccharide-D-glucose glycerophosphotransferase

Reaction: Phosphatidylglycerol (MNXM725992) + a 1,2-diacyl-3-O-(beta-D-Glc-(1->6)-beta-D-Glc)-sn-glycerol (MNXM732841) = 1,2-Diacyl-sn-glycerol (MNXM738571) + Glycerophosphoglycoglycerolipid (MNXM741531)
Mass and charge balanced.
EC numbers: 2.7.8.20 (phosphatidylglycerol--membrane-oligosaccharide glycerophosphotransferase)

The same reaction in each source database:
- ModelSEED rxn06850 (Phosphatidylglycerol:membrane-derived-oligosaccharide-D-glucose glycerophosphotransferase; Phosphatidylglycerol:membrane-derived-oligosaccharide-D-glucose; R05081; glycerophosphotransferase): Phosphatidylglycerol + Diglucosyl-diacylglycerol = 1,2-Diacyl-sn-glycerol + Glycerophosphoglycoglycerolipid
